Methyl Methanesulfonate (part 1 of 2)
Homo sapiens, Comparative Toxicogenomics Database, MeSH D008741

Methyl Methanesulfonate results in increased expression of mRNA:
- AAK1, AAMDC, ABCA12, ABCB6, ABCC10, ABCD3, ABCD4, ABHD15, ABHD18, ABHD2, ABHD3, ABHD4, ABHD5, ABITRAM, ACAP2, ACAP3, ACBD3, ACD, ACER3, ACOT8, ACTA2, ACTR10, ACVR2A, ACVR2B, ACYP1, ADAM17, ADGRA2, ADGRD1, ADGRF4, ADGRG1, ADI1, ADIPOR1, ADPRM, ADRM1, AEN, AFF4, AFG2B, AGBL5, AGO3, AGO4, AGRN, AGTRAP, AHI1, AIFM2, AK9, AKAP10, AKAP5, AKAP8L, AKAP9, AKIP1, AKR1C1, AKR1C2, AKR1D1, ALAS1, ALDH1A3, ALG10B, ALG9, ALKBH1, ALKBH3, ALKBH6, ALOX12B, ALS2, AMBP, AMZ2, AMZ2P1, ANAPC1, ANAPC10, ANG, ANKEF1, ANKFN1, ANKRA2, ANKRD12, ANKRD13A, ANKRD13C-DT, ANKRD36, ANKRD44, ANKRD54, ANKRD9, ANXA4, AOC3, AP1G1, AP4E1, AP5M1, APAF1, APBA3, APLF, APOBEC3B, APOBEC3C, APOBEC3G, APPBP2, APPL2, APTX, ARAP1, ARFGEF1, ARFGEF2, ARHGAP10, ARHGEF39, ARHGEF6, ARID4A, ARID4B, ARID5B, ARIH1, ARIH2, ARIH2OS, ARK2N, ARL13B, ARL5B, ARL8A, ARL8B, ARMC7, ARMCX3, ARMH3, ARRDC2, ARRDC3, ARSK, ASAH1, ASAP1, ASB3, ASCC2, ASCC3, ASH1L, ASH2L, ASPA, ASRGL1, ASTE1, ASTN2, ASXL2, ATAD2, ATAD2B, ATAD5, ATF3, ATG12, ATG14, ATG2B, ATG4D, ATL3, ATP11B, ATP6AP2, ATP6V0B, ATP6V0D1, ATP6V1C1, ATP6V1D, ATP6V1E1, ATP6V1H, ATP7A, ATP9A, ATPAF1, ATPAF2, ATRIP, ATXN3 (PMID 23649840)
- AVPI1, B3GNT5, BACE2, BACH1, BAD, BAG1, BAG3, BAIAP2L1, BAK1, BAMBI, BARD1, BBC3, BBOF1, BBS1, BBS12, BBS2, BBS4, BBS7, BBS9, BCAS2, BCAS4, BCL10, BCL2L11, BCLAF3, BDH2, BDNF, BET1, BICDL1, BKGD, BLCAP, BLM, BLNK, BLOC1S2, BLVRB, BLZF1, BMP2, BNIP1, BOD1L1, BORCS7, BPGM, BRAF, BRAP, BRCA1, BRCA2, BRD2, BRD7, BRD7P3, BRD8, BRF2, BRI3, BRIP1, BRMS1L, BROX, BRPF1, BRPF3, BRWD1, BSCL2, BTBD10, BTBD6, BTG1, BTG3, BTN2A1, BUD31, C10orf88, LYLDT1, C12orf57, C12orf76, C16orf46, C18orf54, C19orf25, C19orf48P, C1orf122, C1orf50, C1RL, C21orf58, C21orf91, C22orf46P, C2CD3, TSLIG2, DEMA1, C3orf62, C4orf33, C5orf22, C5orf34, C6orf89, C9orf40, C9orf72, C9orf85, CAMTA1, CAPN7, CAPRIN2, CAPS2, CARD16, CARD8, CARHSP1, CARMIL1, CASC3, CASP1, CASP10, CASP2, CASP8AP2, CASZ1, CATSPERD, CBFA2T2, CBLL1, CBX4, CC2D2A, CCDC117, CCDC121, CCDC136, CCDC14, CCDC142, CCDC148, CCDC149, CCDC15, CCDC150, CCDC174, CCDC18, CCDC186, CCDC28A, CCDC32, CCDC34, CCDC43, CCDC57, CCDC66, CCDC71L, CCDC82, CCDC90B, CCDC92, CCDC93, CCDC97, CCHCR1, CCN1, CCNB1IP1, CCND3, CCNDBP1, CCNE2, CCNG1, CCNG2, CCNK, CCP110, CCPG1, CCS, CCSER2, CD274, CD70, CD80, CDADC1, CDAN1, CDC25A (PMID 23649840)
- CDC25C, CDC42, CDC42BPA, CDC42EP4, CDC5L, CDC6, CDCA5, CDIP1, CDK19, CDK2AP2, CDK5RAP1, CDKL3, CDKN2AIP, CDKN2C, CDKN2D, CDKN3, CDT1, CEACAM1, CEBPB, CEBPG, CELSR2, CENATAC, CENPC, CENPM, CENPN, CENPO, CENPQ, CENPU, CENPW, CEP120, CEP131, CEP152, CEP19, CEP290, CEP41, CEP43, CEP57, CEP57L1, CEP76, CEP83, CEP85, CEP85L, CEP89, CEP95, CEP97, CERS5, CETP, CFAP107, CFAP119, CFAP184, CFAP20, CFAP210, CFAP53, CFAP69, CFAP96, CGAS, CGGBP1, CGRRF1, CHAF1B, CHD2, CHD9, CHI3L2, CHIC2, CHKA, CHM, CHST3, CHST9, CIDEC, CILK1, CIMAP1C, CIMAP3, CIRBP, CIRSR, CKAP2, CKAP2L, CLBA1, CLCA2, CLCC1, CLGN, CLHC1, CLIC2, CLIP4, CLK4, CLN5, CLN8, CLP1, CLSPN, CLTB, IFT38, CMC4, CNEP1R1, CNIH4, CNNM2, CNOT2, CNOT6L, CNTRL, COA8, COG6, COIL, COL5A1, COPS3, COQ6, COQ8A, COX11, COX19, CPAP, CPEB2, CPEB3, CPEB4, CPLANE1, CPNE8, CPSF4, CPT2, CPXCR1, CRAMP1, CRBN, CREB3L2, CREB3L4, CREBL2, CREBRF, CREBZF, CRIPT, CRKL, CROCCP2, CROT, CRYAB, CRYBB2P1, CRYBG2, CRYGS, CRYZL1, CSAD, CSF1, CSGALNACT2, CSNK1G1, CSNK2A2, CSNK2B, CSPP1, CSRNP2, CST3, CSTA, CTBS, CTDSPL2, CTH, CTNND1, CTSV, CTTNBP2NL, CUL4A, CUL9, CWF19L2, CXCR2 (PMID 23649840)
- CXorf65, CYB561D1, CYB5R1, CYB5R5, CYFIP2, CYLD, CYP20A1, CYP4F2, CYP4F3, CYREN, CYSRT1, CYTH2, DBR1, DCAF17, DCAF5, DCAKD, DCK, DCLRE1C, DCP1B, DCP2, DCTN2, DCTN3, DCTN4, DCTN5, DCUN1D1, DCUN1D2, DCUN1D3, DDB2, DDIT3, DDO, DDR1, DDT, DDX11, DDX50, DDX52, DDX59, DECR2, DEDD2, DEF6, DENND1C, DENND4C, DENR, DERA, DERL2, DHRS2, DHX40, DIAPH3, DIP2A, DIP2C, DISP1, DIXDC1, DLG1, DLG5, DMPK, DNAI7, DNAJB1, DNAJB2, DNAJB4, DNAJB9, DNAJC1, DNAJC12, DNAJC21, DNAJC5, DNAJC5B, DNAJC9, DNAL1, DNAL4, DNMT3B, DNTTIP1, DONSON, DOP1A, DOP1B, DORIP1, DPCD, DPF2, DPP8, DPY19L4, DQX1, DR1, DRAM1, DRAXIN, DRC2, DRC8, DRC9, DSCC1, DSG3, DSN1, DSTN, DSTYK, DTL, DTNBP1, DTWD1, DTX4, DUSP1, DUSP10, DUSP11, DUSP12, DUSP13B, DUSP14, DUSP28, DVL3, DYDC2, DYNC2I1, DYNC2I2, DYNC2LI1, DYRK4, DZANK1, DZIP3, E2F7, E2F8, EAF1, EAF2, EAPP, EEA1, EED, EEIG1, EFCAB11, EFCAB7, EFHC1, EFL1, EGR4, EHF, EI24, EID2B, EIF2AK4, EIF2B2, EIF5, ELF4, EMC9, EML6, EMSY, ENC1, ENKD1, ENO2, ENPP2, ENTPD2, EOLA1, EOLA2, EPAS1, EPC1, EPC2, EPG5, EPPK1, EPS8, EPS8L2, ERAP2, ERCC5, ERCC8, ERI2, ERVMER61-1 (PMID 23649840)
- ESCO2, ESS2, ESYT2, ETFRF1, ETV5, ETV7, EVC2, EXO1, EXOC1, EXOC3, EXOC5, EXOG, EXOSC9, EYA3, EZH2, F11R, F8, FAAP24, FAM110A, FAM111A, FAM111B, FAM13B, FAM13C, FAM149A, FAM149B1, FAM161A, FAM161B, FAM168A, FAM174A, FAM177A1, FAM193A, ZBED11, ZBED8, FAM204A, FAM229B, FAM27E3, FAM50A, FAM53A, FAM53C, FAM76A, FAM76B, TSLIG3C, FANCB, FANCG, FANCI, FARP1, FAS, FBF1, FBXL12, FBXL18, FBXL20, FBXO16, FBXO22, FBXO31, FBXO36, FBXO5, FBXO8, FBXW5, FBXW7, FDX2, FER, FERRY3, FEZ1, FHL2, FICD, FIRRM, FITM2, FKBP14, FKBPL, FLCN, FLT3LG, FLYWCH1, FN1, FN3KRP, FNBP1L, FNIP1, FNIP2, FNTA, FNTB, FOS, FOSL2, FRA10AC1, FRG1, FRMD8, FRS2, FSD1L, FTH1, FTL, FUBP3, FUCA1, FXYD2, FZD5, GAB1, GABARAP, GABARAPL2, GABBR2, GABPB1, GADD45B, GALK2, GALNT10, GALNT11, GAMT, GANC, GASK1B, GATAD1, GBA1LP, GBP3, GCC2, GCFC2, GCH1, GCHFR, GCLM, GDAP1, GDE1, GDF15, GEM, GEN1, GET4, GFPT1, GGCT, GGT1, GID4, GIGYF2, GINS2, GINS3, GINS4, GIT2, GK, GK3, GKAP1, GLE1, GLMP, GLRX2, GLT8D1, GLTP, GMEB2, GMNN, GNA11, GNA15, GNAQ, GNB5, GNG4, GNPDA1, GNPDA2, GNS, GOLGA1, GOLGA2P5, GOLGA4, GOLGB1, GOLPH3L (PMID 23649840)
- GOLT1B, GON4L, GORAB, GOSR1, GPANK1, GPATCH1, GPATCH11, GPATCH2, GPATCH2L, GPATCH3, GPCPD1, GPKOW, GPN2, GPR107, GPR132, GPR155, GPR19, GPR87, GPHRA, GPRASP3, GPX1, GPX7, GRHL1, GRHL3, GRN, GSDME, GSK3B, GSS, GTF2B, GTF2F1, GTF2H1, GTF3C5, GTPBP1, GTPBP10, GTSE1, GUF1, GUSB, GUSBP1, GUSBP14, GUSBP2, GXYLT1, H1-10, H2AC11, H2AC17, H2AC6, H2AC8, H2AJ, H2BC10, H2BC12, H2BC12L, H2BC21, H2BC4, H2BC5, H2BC8, H3C2, H3C6, H4C1, H4C8, HACD3, HACE1, HAUS1, HAUS2, HAUS5, HAUS8, HBP1, HCAR3, HCFC2, HCG11, HECA, HECTD4, HELLS, HELQ, HELZ, HERPUD2, HES1, HEXA, HEXIM2, HHAT, HIF1A, HINFP, HINT3, HIPK1, HIPK3, HIRIP3, HLF, HLTF, HMGCL, HMOX1, HOOK2, HOXB7, HOXC6, HPS1, HPS5, HRAS, HROB, HSCB, HSD17B12, HSD17B7, HSDL2, HSPA1A, HSPA2, HSPA4L, HSPA6, HSPBAP1, HUS1, HYCC2, IAH1, ID2, IER5L, IFFO1, IFIH1, IFIT2, IFRD1, IFT122, IFT20, IFT22, IFT25, IFT43, IFT46, IFT52, IFT56, IFT70A, IFT70B, IFT74, IFT88, IGBP1, IGDCC4, IGF1R, IGHV1-69, IGSF6, IK, IKBIP, IL10RA, IL12RB1, IL13RA1, IL15, IL1RAP, IL22RA1, IL6ST, ILDR1, ILDR2, INAFM1, ING3, ING4, INHBE, INO80D, INPP1, INPP5B, INSM1, INTS4 (PMID 23649840)
- INTU, IP6K2, KLHL27, IQCB1, IQCC, IQCE, IQCK, IQGAP3, IRAG2, IRAK1BP1, IRF1, IRF5, IRF7, IRS2, ISCU, ITFG1, ITGAE, ITGAM, ITGAV, ITGB3BP, ITM2A, ITPKC, ITPRIPL2, ITSN2, IVNS1ABP, JAK2, JMJD6, JMY, JOSD1, AJUBA, JUN, KANSL2, KAT2B, KATNA1, KATNB1, KBTBD3, KBTBD6, KCNJ2, KCNK9, KCTD11, KDM5A, KDM6A, KEL, KHDRBS1, KIDINS220, KIF15, KIF2C, KIF3B, KLF10, KLHDC10, KLHDC2, KLHDC8B, KLHL12, KLHL15, KLHL17, KLHL20, KLHL21, KLHL24, KLHL28, KLHL3, KLHL42, KLHL7, KLK1, KMT5B, KPNA1, KPNA5, KRABD4, KRCC1, KRT10, KRT17, KRTAP19-1, LAMP1, LAMP3, LAMTOR2, LAMTOR3, LATS2, LCAT, LCE1B, LCE1E, LCN15, LCOR, LCORL, LDAF1, LDB1, LENG1, LETMD1, LIF, LIG1, LIMK2, LIN37, LIN54, LIN7B, LINC01588, LINS1, LITAF, LMBRD2, LMLN, LMNA, LMTK2, LNPEP, LNX2, LONP2, LPIN2, LPXN, LRCH2, LRIF1, LRP10, LRP5L, LRPAP1, LRRC40, LRRC46, LRRC49, LRRC57, LRRIQ1, LRRIQ3, LRTOMT, LSM11, LSM2, LSMEM1, LSR, LTN1, LUC7L, LUC7L3, LY96, LYRM1, LYSMD3, LYST, LYZL4, MACO1, MAD1L1, MAD2L2, MAEL, MAFF, MAFG, MAGED2, MAGIX, MAK, MAML3, MAN1C1, MANBA, MAP1LC3B, MAP3K12, MAP3K2, MAP4K4, MAP9, MAPDA, MAPK1, MAPK11, MAPKAP1, MARCHF3 (PMID 23649840)
- MARCHF5, MARCHF8, MAT1A, MAU2, MBD1, MBD5, MBD6, MBNL2, MCC, MCFD2, MCM10, MCM8, MCM9, MCOLN1, MDC1, SAXO6, MDM2, MDM4, MEA1, MED10, MED13L, MED19, MED23, MED6, MED8, MEGF9, MEST, METRNL, METTL14, METTL15, METTL18, METTL22, METTL25B, METTL6, MEX3B, MEX3D, MFGE8, MFHAS1, MFSD1, MFSD8, MGARP, MGME1, MGST2, MIA3, MIB2, MICA, MICAL2, MICAL3, MICALL1, MICALL2, MICB, MID1IP1, MIER1, MIER3, MIGA1, MINDY3, MITD1, MKI67, MKLN1, MKNK1, MKRN1, MLF2, MMP8, MMUT, MNS1, MOB1B, MOB4, MOK, MON2, MORC3, MORN2, MOSMO, MOSPD1, MOSPD2, MPC2, MPHOSPH8, MPPE1, MPZL3, MRE11, MROH1, MRPL10, MRPL49, MRPS18C, MRTFA, MRTFB, MS4A7, MSI2, MTBP, MTCH1, MTERF1, MTHFS, MTHFSD, MTMR10, MTNAP1, MTO1, MTRF1, MTUS1, MUC19, MUC2, MUC5AC, MUTYH, MVP, MXD1, MYBL1, MYBPC2, MYLIP, MYNN, MYO19, MYO1A, MYO6, MYSM1, N4BP1, N4BP2, N4BP2L1, N4BP2L2, NAA16, NAA35, NAA38, NAA60, NABP2, NADSYN1, NAGK, NANS, NAP1L4, NAPB, NARF, NAT1, NBEAL1, NBEAP1, NBPF1, NBR1, NCAPG, NCAPG2, NCAPH2, NCEH1, NCOA4, NCR3LG1, NDC80, NDST1, NDUFA7, NDUFAF5, NDUFV3, NECAB3, NECAP2, NECTIN4, NEDD1, NEDD4, NEIL3, NEK2, NEK4 (PMID 23649840)
- NEK9, NELFE, NEMF, NEMP1, NEO1, NEU1, NEURL3, NFAT5, NFKBIB, NFKBIL1, NFX1, NFXL1, NFYC, NHLRC3, NID1, NINJ1, NIPAL3, NISCH, NIT1, NKAP, NKTR, NLRC3, NLRX1, NOL3, NOPCHAP1, NOTCH1, NOTCH2NLA, NPAT, NPC2, NPHP1, NPHP3, NPIPA1, NPIPB15, NPL, NQO1, NQO2, NR1D2, NR2C1, NR2C2AP, NSUN3, NSUN5, NSUN5P2, NSUN6, NT5DC4, NTAN1, NTPCR, NUCB2, NUDT15, NUDT16L1, NUP153, NUP58, NUPR1, NUSAP1, NVL, NXF1, OARD1, OCRL, ODAD4, ODF2L, ODR4, OGA, OGFOD1, OGFRL1, OLAH, OPTN, ORAI3, ORC1, ORC6, OSBPL11, OSBPL2, OSBPL7, OSBPL8, OSCP1, OSER1, OSR2, OSTM1, OTUD1, OTUD3, OXR1, P4HTM, PABIR3, PABPC1L, PACRGL, PACSIN2, PAG1, PAIP2, PALB2, PALLD, PAN2, PANK1, PANK2, PANX1, PAPLN, PAPOLG, PAQR3, PARD3, PARP10, PARP11, PARP16, PARP2, PARP6, PARPBP, PAXX, PBLD, PBX3, PBX4, PBXIP1, PCBP4, PCGF6, PCM1, PCMTD1, PCNP, PCNX1, PCNX2, PDE4DIP, PDE6C, PDE6D, PDGFC, PDLIM7, PDPR, PDRG1, PDZD11, PEA15, PER2, PEX1, PEX12, PEX13, PGAP1, PGBD1, PGBD2, PGBD3, PGF, PGM2L1, PHC1, PHC3, PHF1, PHF10, PHF11, PHF13, PHF2, PHF20L1, PHF21A, PHIP, PHLDA3, PHLDB3, PHPT1, PHTF1, PHTF2, PHYH, PI4K2A (PMID 23649840)
- PIAS3, PIBF1, PIDD1, PIERCE1, PIGG, PIGH, PIH1D2, PIK3C3, PIK3R3, PILRB, PIN4, PINX1, PIP4K2C, PIP4P1, PITHD1, PJA1, PKD1L2, PKN2, PLA2G15, PLA2G4C, PLAC4, PLCG1, PLCL2, PLCXD2, PLEKHA3, PLEKHM2, PLEKHM3, PLEKHO2, PLGLB2, PLIN2, PLPP1, PLPP4, PLPP6, PLXNB2, PML, PMM1, PNP, PNPLA8, PNPO, PNRC1, POC1B, POC5, POFUT2, POLA2, POLD3, POLH, POLK, POLR1D, POLR2J4, POLR3C, POLR3F, POLR3GL, POMC, POMZP3, PORCN, POT1, POU2AF3, PPARGC1A, PPCDC, PPCS, PPIE, PPIH, PPIL4, PPL, PPM1A, PPM1E, PPOX, PPP1R12A, PPP1R12B, PPP1R13B, PPP1R15A, PPP1R16A, PPP1R21, PPP2CB, PPP2R2D, PPP2R3C, PPP2R5C, PPP4R1L, PPP4R3A, PPWD1, PPY, PREPL, PRICKLE2, PRIM1, PRIM2, PRIMPOL, PRKAB1, PRKAB2, PRKCE, PRKD2, PRKRIP1, PRKX, PRKY, PRMT9, PRNP, PRODH, PROM1, PRPF18, PRR14, PRRG4, PSAP, PSEN1, PSENEN, PSMC2, PSMC3IP, PSMD7, PSME4, PSPC1, PSPH, PSTK, PTAR1, PTBP2, PTBP3, PTEN, PTP4A1, PTPN22, PTPRO, PTRH1, PTS, PTTG1, PTTG3P, PWWP2A, PXDN, PXK, PXT1, PYHIN1, QDPR, R3HCC1, R3HCC1L, RAB11FIP2, RAB11FIP3, RAB18, RAB21, RAB23, RAB24, RAB27A, RAB2B, RAB30, RAB33B, RAB39B, RAB3GAP1, RAB5A, RAB5IF, RABGAP1, RAD50, RAD51, RAD51AP1, RAD51C, RAD51D, RAD54B (PMID 23649840)
- RAD9A, RAD9B, RADX, RAE1, RALA, RALGAPA1, RALGAPA2, RALGAPB, RALGDS, RALY, RANBP10, RAP2B, RASAL2, RASEF, RASSF1, RB1, RBL2, RBM14, RBM18, RBM22, RBM38, RBM41, RBM43, RBM48, RBM4B, RBMX2, RC3H2, RCAN1, RCBTB1, RCBTB2, RCHY1, RCOR3, RDX, RECQL, RELB, RELL1, RETREG3, REV1, REV3L, RFC1, RFC2, RFC3, RFC5, RFESD, RFK, RFWD3, RFX3, RFX7, RGL1, RGL2, RGS16, RGS20, RHBDD2, RHEBL1, RHNO1, RICTOR, RIIAD1, RILPL1, RIN2, RING1, RINT1, RIOK3, RIPK1, RIT1, RLIG1, RMP24, RNASEH2A, RND1, RND3, RNF114, RNF115, RNF13, RNF14, RNF144A, RNF185, RNF19B, RNF20, RNF213, RNF24, RNF25, RNF7, RNFT1, RNPEP, RP9, RP9P, RPA2, RPAP2, RPAP3, RPGRIP1L, RPL23AP7, RPL32P3, RPL39L, RPP30, RPRD1B, RPS27L, RPS6KA1, RPS6KA5, RRAD, RRAGC, RRM2, RRN3, RRN3P1, RRN3P2, RRP8, RSRC2, RTL9, RTN1, RTTN, RUSC1, S100A13, SAC3D1, SAMD15, SAP18, SAP30BP, SAP30L, SAR1B, SARS1, SAT1, SAT2, SBF2, SBK1, SCAF11, SCAI, SCAND3, SCGB1D2, SCIN, SCNM1, SCPEP1, SCRIB, SCRN3, SCYL2, SCYL3, SDC1, SDCBP, SDCCAG8, SDE2, SDHA, SDHAF1, SDHAP1, SEC14L2, SEC22A, SEC24A, SEC24D, SEC31A, SEC61A1, SEC61A2, SECISBP2L, SEL1L3, SELENOO, SENP1 (PMID 23649840)
- SENP6, SENP7, SENP8, SEPSECS, SEPTIN7P2, SEPTIN7P9, SEPTIN8, SERAC1, SERINC1, SERINC5, SERPINB10, SERPINB8, SERPINE1, SERPINH1, SERPINI1, SERTAD1, SERTAD2, SESN1, SESN2, SESTD1, SETDB2, SETMAR, SF3A3, SF3B6, SFMBT1, SFXN5, SGCB, SGF29, SGK3, SGMS1, SGO1, SH3BGR, SH3GLB1, SHC4, SHISA8, SHLD1, SIAE, SIAH1, SIDT2, SIGLEC5, SIK2, SIPA1L2, SIRT2, SIRT4, SIVA1, SKA1, SKAP2, SLAMF7, SLC12A6, SLC15A2, SLC1A4, SLC20A1, SLC25A14, SLC25A16, SLC25A40, SLC25A42, SLC25A45, SLC26A7, SLC2A13, SLC2A8, SLC30A1, SLC31A2, SLC35A1, SLC35D1, SLC35E4, SLC35F5, SLC36A1, SLC38A6, SLC38A7, SLC38A9, SLC3A2, SLC43A1, SLC44A5, SLC46A1, SLC49A4, SLC4A1AP, SLC60A1, SLC66A1, SLC67A2, SLC6A13, SLC71A3P, SLC7A6, SLC7A6OS, SLF1, SLF2, SLFN13, SLU7, SMAD5, SMAD7, SMAP1, SMARCA1, SMC2, SMC4, SMC5, SMC6, SMCR8, SMG9, SMIM7, SMTN, SMURF2, SMYD4, SNAP29, SNHG1, SNHG10, SNHG11, SNHG12, SNHG15, SNHG32, SNHG6, SNHG8, SNIP1, SNRK, SNRNP27, SNRNP48, SNTB2, SNX13, SNX16, SNX19, SNX2, SNX29, SNX8, SOCS4, SOD2, SORBS1, SORCS2, SOS2, SOX4, SP140L, SPACA9, SPAG9, SPARCL1, SPATA33, SPATA7, SPATS2, SPC25, SPDYE1, SPG11, SPG7, SPICE1, SPIN4, SPMIP9, SPNS1, SPRTN, SPRYD7, SPSB2, SPSB3, SPTSSA, SQSTM1, SRA1, SREK1 (PMID 23649840)
- SREK1IP1, SRGAP2C, SRP68, SRSF7, SRSF8, SSX2IP, ST20-AS1, STAG3L4, STAM2, STAMBP, STARD5, STARD9, STAT2, STIL, STING1, STK11IP, STK17A, STK36, STN1, STOML1, STON2, STOX2, STRA6, STRADA, STRIP2, STRN, STX12, STX18, STX3, STX5, STX6, STXBP3, STYX, SUGCT, SUGT1P3, SULF2, SULT1A1, SULT1A2, SUPT6H, SUPT7L, SVIL, SWI5, SYCE2, SYF2, SYNE1, SYNE2, SYNJ1, SYNRG, TAB3, TACC1, TAF1D, TAF3, TANC1, TANK, TAPT1, TARS3, TASL, TAX1BP3, TBC1D15, TBC1D19, TBC1D23, TBC1D2B, TBC1D31, TBC1D32, TBCEL, TBK1, TBL1Y, FYRD1, TBX15, TCAIM, TCEAL4, TCEANC2, TCF12, TCF19, TCP11L1, TCTA, TEF, TENT4B, TEP1, TEPSIN, TERF2IP, TEX30, TEX9, TFE3, TFEC, TFIP11, TFPT, TGDS, TGFBR1, TGOLN2, TGS1, THAP1, THAP10, THAP5, THAP9, THOC1, THUMPD2, TIA1, TIGAR, TIGD7, TIMM8A, TIMM8B, TK1, TLE4, TM7SF3, TMED4, TMEM106C, TMEM107, TMEM116, TMEM128, TMEM131, TMEM14C, TMEM182, TMEM185B, TMEM201, TMEM209, TMEM237, TMEM242, CDC50A, TMEM42, TMEM44, TMEM59, TMEM63A, TMEM65, TMEM67, TMEM68, TMEM79, TMF1, TMPO, TMTC3, TMUB2, TNC, TNFAIP6, TNFRSF10A, TNFRSF10B, TNFRSF10D, TNFRSF14, TNFRSF1A, TNFSF4, TNKS, TNKS2, TNN, TOB1, TOE1, TOGARAM1, TOP3A, TOP6BL, TOPORS, TOR1A, TOX4 (PMID 23649840)
- TP53BP2, TP53I13, TP53I3, TP53INP1, TP53INP2, TP53RK, TP53TG1, TP73, TPCN2, TPP1, TPTE2P6, TRA2B, TRAC, IFT54, TRAF3IP2-AS1, TRAF4, TRAFD1, TRAIP, TRAK2, TRAPPC10, TRAPPC2, TRIAP1, TRIB3, TRIM22, TRIM23, TRIM24, TRIM26, TRIM32, TRIM33, TRIM35, TRIM39, TRIM4, TRIM45, TRIM61, TRIM68, TRIM8, TRIOBP, TRIP11, TRIP4, TRIP6, TRIQK, TRMO, TRMT10B, TRMT1L, TRNAU1AP, TRPC1, TRPM7, TRUB1, TSC22D3, TSGA10, TSPAN33, TTBK2, TTC14, TTC17, TTC32, TTC33, TTC7A, TTC8, TTC9C, TTF1, TTLL5, TUBGCP5, TULP3, TUSC2, TUT7, TXLNA, TXNDC16, TXNIP, TXNL4B, TYK2, TYMSOS, TYW5, U2AF1L4, UAP1L1, UBALD2, UBAP2, UBE2A, UBE2B, UBE2H, UBE3B, UBFD1, UBN2, UBR1, UBR2, UBR3, UBR4, UBR5, UBR7, UBXN1, UBXN7, UCK1, UFD1, UFM1, UGT2B17, UHRF2, UIMC1, ULK4, UNK, UPF1, UPF3A, UPF3B, UROD, USP11, USP15, USP30, USP33, USP34, USP37, USP39, USP4, USP45, USP46, USP49, USP51, USP54, USP8, USPL1, UTRN, UTY, VAMP4, VAMP8, VANGL2, VAPB, VCPKMT, VEZF1, VIPAS39, VPS11, VPS13C, CHMP3, VPS33B, VPS37A, VPS41, VPS45, VPS4B, VPS50, VWCE, WAC, WASF2, WASH3P, WASHC3, WASL, WBP4, WDFY1, WDHD1, WDR19, WDR27, WDR31, WDR33, WDR35, WDR45 (PMID 23649840)
- WDR47, WDR5B, WDR70, WDR76, WDR83, WDR90, WDSUB1, WHAMM, WHR1, WHRN, WRAP73, WWP1, WWTR1, XAF1, XKR6, XPA, XPC, XRCC1, XRN1, YIPF3, YIPF5, YJU2B, YPEL2, YPEL5, YTHDC2, YY1AP1, ZBTB20, ZBTB21, ZBTB34, ZBTB4, ZBTB40, ZBTB41, ZBTB43, ZBTB48, ZBTB5, ZBTB8A, ZC2HC1A, ZC3H12C, ZC3H6, ZC3H7A, ZC3H8, ZC3HAV1, ZCCHC10, ZCCHC3, ZCCHC8, ZDBF2, ZER1, ZFAND2A, ZFAND5, ZFAS1, ZFP41, ZFP62, ZFP90, ZFPM1, ZFTRAF1, ZFYVE1, ZFYVE16, ZFYVE19, ZGRF1, ZHX1, ZIK1, ZKSCAN2, ZKSCAN4, ZKSCAN5, ZMAT3, ZMYM5, ZMYM6, ZNF100, ZNF101, ZNF107, ZNF132, ZNF136, ZNF138, ZNF140, ZNF16, ZNF165, ZNF175, ZNF177, ZNF182, ZNF184, ZNF195, ZNF197, ZNF200, ZNF211, ZNF212, ZNF222, ZNF223, ZNF224, ZNF225, ZNF226, ZNF227, ZNF232, ZNF235, ZNF24, ZNF250, ZNF253, ZNF254, ZNF257, ZNF260, ZNF264, ZNF266, ZNF268, ZNF273, ZNF274, ZNF277, ZNF282, ZNF292, ZNF302, ZNF304, ZNF317, ZNF319, ZNF324, ZNF326, ZNF333, ZNF337, ZNF33B, ZNF34, ZNF343, ZNF350, ZNF367, ZNF37A, ZNF37BP, ZNF383, ZNF394, ZNF398, ZNF408, ZNF410, ZNF416, ZNF419, ZNF420, ZNF430, ZNF432, ZNF436, ZNF441, ZNF449, ZNF45, ZNF451, ZNF473, ZNF479, ZNF506, ZNF514, ZNF530, ZNF543, ZNF546, ZNF547, ZNF548, ZNF550, ZNF551, ZNF554, ZNF557 (PMID 23649840)
- ZNF559, ZNF561, ZNF564, ZNF567, ZNF569, ZNF573, ZNF584, ZNF597, ZNF615, ZNF621, ZNF622, ZNF624, ZNF638, ZNF641, ZNF654, ZNF655, ZNF670, ZNF671, ZNF672, ZNF675, ZNF678, ZNF684, ZNF689, ZNF7, ZNF708, ZNF746, ZNF75A, ZNF765, ZNF766, ZNF767P, ZNF776, ZNF782, ZNF79, ZNF805, ZNF808, ZNF81, ZNF84, ZNF85, ZNF862, ZNF91, ZNF92, ZNF93, ZNFX1, ZNHIT3, ZRSR2, ZSCAN12, ZSCAN16, ZSCAN2, ZSCAN20, ZSCAN21, ZSCAN23, ZSCAN26, ZSCAN4, ZSCAN9, ZSWIM6, ZUP1, ZZEF1 (PMID 23649840)
- APEX2, ARHGDIB, AXL, BAX, BSDC1, CDKN1A, CEL, CRABP2, DPYSL4, EDA2R, EGR1, EMP1, EMP3, FADS3, GADD45A, GLS, GPR137B, HOMER3, IER5, ISG15, KIF1A, KRT80, MLLT11, MR1, NETO2, NRG1, POLB, PROCR, RETSAT, RPL34, SFN, SLC2A6, SPATA18, SPR, STMN3, STOM, TAP1, TMEM234, TNFSF9, TUBA4A (PMID 21527772)
- BTG2, FDXR, PIM2, PLK3, PPM1D, TYMS (PMID 22100608)
- PMAIP1 (PMID 20713136)
- RAD52 (PMID 19799994)
- RRM2B (PMID 21704725)

Methyl Methanesulfonate results in decreased expression of mRNA:
- ABCC4, ABCE1, ABCF2, ABHD6, ABLIM1, ACACA, ACADSB, ACKR3, ACLY, ACOXL, ACSL1, ACSL3, ACSL4, ACTB, ACTR3, ACTR3B, ADAM19, ADAM9, ADAP1, ADAT2, ADCY2, ADGRA3, ADISSP, ADM5, ADRB1, ADSL, AFG2B, AGFG1, AGPAT3, AGPAT5, AGPS, AHSA2P, AIFM1, AK2, AKAP1, AKT3, ALCAM, ALDH18A1, ALDH1A1, ALDH1B1, ALDOA, ALDOC, ALKBH5, ALOX5AP, AMD1, AMMECR1, AMN1, ANAPC15, ANK2, ANKDD1A, ANKRD11, ANKRD13C, ANKRD27, ANKRD29, ANKRD37, ANKRD46, ANLN, ANO4, ANOS1, ANP32A, ANP32E, ANTKMT, ANXA1, ANXA6, AP1S2, AP3M2, APBA1, APEX1, API5, APOL1, APOL3, APPL1, APRT, ARHGAP11A, ARHGAP15, ARHGAP17, ARHGAP18, ARHGAP19, ARHGAP26, ARHGAP5, ARHGDIB, ARHGEF3, ARID1B, ARID2, ARL1, ARL5A, ARMC10, ARMC8, ARPC1B, ARPC5, ARRB1, ARSB, ASB13, ASB9, ASMTL, ASPH, ASPHD2, ASXL1, ATL2, ATMIN, ATP11A, ATP2B1, ATP5F1C, ATP5F1D, ATP5F1E, ATP5MC1, ATP5MC3, ATP5MF, ATP8A1, ATXN1, ATXN10, AUH, AURKA, AUTS2, AZI2, B3GLCT, B4GALT5, B4GALT6, BAG2, BATF3, BCAP29, BCAT1, BCCIP, BCHE, BCKDHB, BCL11B, BCL2A1, BCL2L10, BCL9, BCLAF1, BDH1, BEND3, BEND5, BHLHE22, BICD1, BID, BIRC3, BMAL2, BNC2, BNIP3, BOP1, BRWD3, BTK, BUB1, BZW2, C12orf75, PRMT2IP, IL40, C1GALT1C1, C1QBP (PMID 23649840)
- C2CD2, C6orf58, CAB39, CABLES1, CAD, CALML4, CALN1, CALU, CAMK2D, CAMKK2, CAMKMT, CANX, CAPN6, CAPZA2, CAPZB, CARM1, CARNMT1, CARS2, CASK, CAV1, CBS, CBX3, CBX5, CBX6, CCDC102A, CCDC198, CCDC28B, CCDC50, CCDC6, CCDC69, CCDC85B, CCL22, CCL4, CCNA2, CCNB1, CCND2, CCNJ, CCNL1, CCNY, CCR1, CCR2, CCR5, CCT5, CCT6A, CD19, CD200, CD22, CD300A, CD302, CD320, CD38, CD44, CD47, CD48, CD55, CD58, CD59, CD69, CD79A, CD99P1, CDC20, CDC27, CDK5R1, CDK6, CDKAL1, XTBD1, CDV3, CELF2, CENPA, CENPE, CENPI, CEP128, CERK, CFL2, CHCHD10, CHD1L, CHD7, CHDH, CHL1, CHML, CHPT1, CHST12, CHST2, CHST4, CIITA, CISD1, CISD2, CISD3, CKAP4, CLASP2, CLEC2D, CLECL1, CLIC4, CLMN, CLYBL, CMAHP, CMSS1, CMTM7, BLOC1S4, CNOT7, CNOT9, CNPY3, COA7, COL1A1, COL5A3, COL6A3, COMMD10, COQ2, CORO1A, COTL1, COX20, COX5A, COX7B, CPED1, CPNE4, CPPED1, CPS1, CPSF6, CRACR2A, CREB1, CREB5, CRLF3, CRLS1, CRYBG3, CSDE1, CSK, CSKMT, CSNK2A1, CTC1, CTDSP1, CTDSP2, CTNNB1, CTSC, CTTN, CXCL10, CXCR3, CXCR4, CYB5B, CYBA, CYP51A1, CYSLTR1, CYTIP, DANCR, DAZAP1, DBI, DBN1, DCAF1, DCAF13, DCUN1D4, DDHD1 (PMID 23649840)
